Automatic matches of the figure's words to Homo sapiens gene names (unchecked): TG, LPL, LDLR, PCSK9, CYP7A1, CYP8B1, ABCG8, ABCG5
Automatic matches of the figure's words to Mus musculus gene names (unchecked): fc, Tg, Lpl, Ldlr, Pcsk9, Cyp7a1, ba, Cyp8b1, pl, Abcg8, Abcg5

Caption: Activation of FXR increases hepatic expression of SR-BI, ABCG5/ABCG8, BSEP and Mdr2, and inhibits hepatic expression of CYP7A1 and CYP8B1. Thus, activation of FXR increases hepatic uptake of HDL-derived cholesteryl esters (CEs) and free cholesterol (FC). CEs are further hydrolyzed to form FC. FC is subsequently secreted to the bile by ABCG5/G8 or converted to bile acids (BA) by CYP7A1/CYP8B1 for secretion to the bile via BSEP. FXR is also reported to inhibit PCSK9 expression, thus increasing LDLR expression. Mdr2/MDR3 is a phospholipid transporter. The net result of FXR activation is reduced plasma HDL-C and LDL-C levels, and increased reverse cholesterol transport. Activation of FXR lowers plasma triglyceride (TG) levels likely through increasing hepatic expression of ApoC-II and repressing hepatic expression of ApoC-III and ANGTPL-3. The mechanism by which activation of FXR lowers hepatic TG levels remains controversial; the reported FXR-SHP-SREBP-1c pathway is not supported by other studies. FXR-induced or -repressed genes are indicated in red and blue, respectively. PL, phospholipids. BA, bile acids. ANGTPL3, angiopoietin-like protein 3.
Paper: Farnesoid X receptor–Acting through bile acids to treat metabolic disorders. Yanqiao Zhang. Drugs Future. ;35(8):635-642. PMC3899934, F2
Pathway figure: Farnesoid X receptor–Acting through bile acids to treat metabolic disorders
